Pfdn6 (MGI:MGI:95908)
GO-CAM causal activity model. Organism: Mus musculus.

Annotated activities:
- Pfdn6 has protein binding; input Slc4a1 [PMID 11591653]